# Fanconi anemia core complex
Type: complex
Organism: Homo sapiens
Identifier: SIGNOR-C300
Members: FANCG, FANCA, FANCC, FAAP100, FANCM, FANCB, FAAP24, FANCE, FANCF, FANCL

Curated causal relations that act on it:
DNA_damage (stimulus) up-regulates Fanconi anemia core complex (complex) (indirect).
  Evidence (PMID 17396147; Homo sapiens, HeLa cell): The Fanconi anemia (FA) core complex plays a central role in the DNA damage response network involving breast cancer susceptibility gene products, BRCA1 and BRCA2. The complex consists of eight FA proteins, including a ubiquitin ligase (FANCL) and a DNA translocase (FANCM), and is essential for monoubiquitination of FANCD2 in response to DNA damage.

FAAP100 (Fanconi anemia core complex-associated protein 100) is a component of Fanconi anemia core complex (complex).
  Evidence (PMID 17396147; Homo sapiens, HeLa cell): This complex includes not only the five known FA proteins (FANC‐A, C, E, F, and G), but also four new polypeptides, which are named FAAPs for FANCA‐associated polypeptides.  Thus, eight of the nine components of the FA core complex are FA proteins (FANC‐A, B, C, E, F, G, L, and M). Furthermore, two of the newly discovered FA proteins have enzymatic activities: FANCL is a ubiquitin ligase essential for FANCD2 monoubiquitination in vivo

FAAP24 (Fanconi anemia core complex-associated protein 24) is a component of Fanconi anemia core complex (complex).
  Evidence (PMID 17396147; Homo sapiens, HeLa cell): This complex includes not only the five known FA proteins (FANC‐A, C, E, F, and G), but also four new polypeptides, which are named FAAPs for FANCA‐associated polypeptides.  Thus, eight of the nine components of the FA core complex are FA proteins (FANC‐A, B, C, E, F, G, L, and M). Furthermore, two of the newly discovered FA proteins have enzymatic activities: FANCL is a ubiquitin ligase essential for FANCD2 monoubiquitination in vivo

FANCA (Fanconi anemia group A protein) is a component of Fanconi anemia core complex (complex).
  Evidence (PMID 17396147; Homo sapiens, HeLa cell): This complex includes not only the five known FA proteins (FANC‐A, C, E, F, and G), but also four new polypeptides, which are named FAAPs for FANCA‐associated polypeptides.  Thus, eight of the nine components of the FA core complex are FA proteins (FANC‐A, B, C, E, F, G, L, and M). Furthermore, two of the newly discovered FA proteins have enzymatic activities: FANCL is a ubiquitin ligase essential for FANCD2 monoubiquitination in vivo

FANCB (Fanconi anemia group B protein) is a component of Fanconi anemia core complex (complex).
  Evidence (PMID 17396147; Homo sapiens, HeLa cell): This complex includes not only the five known FA proteins (FANC‐A, C, E, F, and G), but also four new polypeptides, which are named FAAPs for FANCA‐associated polypeptides.  Thus, eight of the nine components of the FA core complex are FA proteins (FANC‐A, B, C, E, F, G, L, and M). Furthermore, two of the newly discovered FA proteins have enzymatic activities: FANCL is a ubiquitin ligase essential for FANCD2 monoubiquitination in vivo

FANCC (Fanconi anemia group C protein) is a component of Fanconi anemia core complex (complex).
  Evidence (PMID 17396147; Homo sapiens, HeLa cell): This complex includes not only the five known FA proteins (FANC‐A, C, E, F, and G), but also four new polypeptides, which are named FAAPs for FANCA‐associated polypeptides.  Thus, eight of the nine components of the FA core complex are FA proteins (FANC‐A, B, C, E, F, G, L, and M). Furthermore, two of the newly discovered FA proteins have enzymatic activities: FANCL is a ubiquitin ligase essential for FANCD2 monoubiquitination in vivo

FANCE (Fanconi anemia group E protein) is a component of Fanconi anemia core complex (complex).
  Evidence (PMID 17396147; Homo sapiens, HeLa cell): This complex includes not only the five known FA proteins (FANC‐A, C, E, F, and G), but also four new polypeptides, which are named FAAPs for FANCA‐associated polypeptides.  Thus, eight of the nine components of the FA core complex are FA proteins (FANC‐A, B, C, E, F, G, L, and M). Furthermore, two of the newly discovered FA proteins have enzymatic activities: FANCL is a ubiquitin ligase essential for FANCD2 monoubiquitination in vivo

FANCF (Fanconi anemia group F protein) is a component of Fanconi anemia core complex (complex).
  Evidence (PMID 17396147; Homo sapiens, HeLa cell): This complex includes not only the five known FA proteins (FANC‐A, C, E, F, and G), but also four new polypeptides, which are named FAAPs for FANCA‐associated polypeptides.  Thus, eight of the nine components of the FA core complex are FA proteins (FANC‐A, B, C, E, F, G, L, and M). Furthermore, two of the newly discovered FA proteins have enzymatic activities: FANCL is a ubiquitin ligase essential for FANCD2 monoubiquitination in vivo

FANCG (Fanconi anemia group G protein) is a component of Fanconi anemia core complex (complex).
  Evidence (PMID 17396147; Homo sapiens, HeLa cell): This complex includes not only the five known FA proteins (FANC‐A, C, E, F, and G), but also four new polypeptides, which are named FAAPs for FANCA‐associated polypeptides.  Thus, eight of the nine components of the FA core complex are FA proteins (FANC‐A, B, C, E, F, G, L, and M). Furthermore, two of the newly discovered FA proteins have enzymatic activities: FANCL is a ubiquitin ligase essential for FANCD2 monoubiquitination in vivo

FANCL (E3 ubiquitin-protein ligase FANCL) is a component of Fanconi anemia core complex (complex).
  Evidence (PMID 17396147; Homo sapiens, HeLa cell): This complex includes not only the five known FA proteins (FANC‐A, C, E, F, and G), but also four new polypeptides, which are named FAAPs for FANCA‐associated polypeptides.  Thus, eight of the nine components of the FA core complex are FA proteins (FANC‐A, B, C, E, F, G, L, and M). Furthermore, two of the newly discovered FA proteins have enzymatic activities: FANCL is a ubiquitin ligase essential for FANCD2 monoubiquitination in vivo

FANCM (Fanconi anemia group M protein) is a component of Fanconi anemia core complex (complex).
  Evidence (PMID 17396147; Homo sapiens, HeLa cell): This complex includes not only the five known FA proteins (FANC‐A, C, E, F, and G), but also four new polypeptides, which are named FAAPs for FANCA‐associated polypeptides.  Thus, eight of the nine components of the FA core complex are FA proteins (FANC‐A, B, C, E, F, G, L, and M). Furthermore, two of the newly discovered FA proteins have enzymatic activities: FANCL is a ubiquitin ligase essential for FANCD2 monoubiquitination in vivo